ZSCAN16
Organism: Homo sapiens
Identifier: Q9H4T2
Protein name: Zinc finger and SCAN domain-containing protein 16

Regulation collected from pathway and interaction resources:
AR (Androgen receptor) regulates transcription of ZSCAN16 [HTRIdb; PMID 20610535]
FOXP3 (Forkhead box protein P3) regulates transcription of ZSCAN16 [HTRIdb; PMID 20554955]
Binding partners, no direction known: SLC25A38 [HPRD, SPIKE; PMID 16169070]; ZNF446 [HPRD, HuRI, IntAct, SPIKE; PMID 16189514, 25416956, 32296183, 17145710]

Intercellular roles and location: intracellular